Regulog: LacR - Lactobacillaceae
Species: Lactobacillaceae
Database: RegPrecise 3
Biological process: Lactose utilization
Effector: D-galactose-6-phosphate
Regulator family: DeoR
Regulator type: Transcription factor
Regulation mode: repressor
Genomes: Lactobacillus casei ATCC 334 (6 genes); Lactobacillus rhamnosus GG (6 genes)
Most common sites: AAGAAACAA-(1)-ATCAAACAA

Regulated gene orthologs, most conserved first:
- lacR (Lactose utilization transcriptional regulator LacR, DeoR family): 2 of 2 genomes (LSEI_0681, LGG_00668)
- lacA (Galactose-6-phosphate isomerase, LacA subunit (EC 5.3.1.26)): 2 of 2 genomes (LSEI_0680, LGG_00667)
- lacB (Galactose-6-phosphate isomerase, LacB subunit (EC 5.3.1.26)): 2 of 2 genomes (LSEI_0679, LGG_00666)
- lacD (Tagatose 1,6-diphosphate aldolase (EC 4.1.2.40)): 2 of 2 genomes (LSEI_0678, LGG_00665)
- lacC (Tagatose-6-phosphate kinase (EC 2.7.1.144)): 2 of 2 genomes (LSEI_0677, LGG_00664)
- LSEI_0676 (Conserved hypothetical protein): 2 of 2 genomes (LSEI_0676, LGG_00663)
